Folic Acid (part 5 of 43)
Mus musculus, Comparative Toxicogenomics Database, MeSH D005492

- [Methionine deficiency co-treated with Choline deficiency co-treated with Folic Acid deficiency] results in decreased methylation of ASF1B gene (PMID 20938992)
- [Methionine deficiency co-treated with Choline deficiency co-treated with Folic Acid deficiency] results in increased expression of ASF1B mRNA (PMID 20938992)
- Folic Acid inhibits the reaction [1,2-Dimethylhydrazine results in decreased expression of ASGR2 mRNA] (PMID 22206623)
- [Methionine deficiency co-treated with Choline deficiency co-treated with Folic Acid deficiency] results in decreased methylation of ASH2L gene (PMID 20938992)
- [Methionine deficiency co-treated with Choline deficiency co-treated with Folic Acid deficiency] results in increased methylation of ASIC2 gene (PMID 20938992)
- Folic Acid inhibits the reaction [1,2-Dimethylhydrazine results in increased expression of ASL mRNA] (PMID 22206623)
- Folic Acid inhibits the reaction [1,2-Dimethylhydrazine results in increased expression of ASNS mRNA] (PMID 22206623)
- [Methionine deficiency co-treated with Choline deficiency co-treated with Folic Acid deficiency] results in decreased methylation of ASNS gene (PMID 20938992)
- [1,2-Dimethylhydrazine co-treated with Folic Acid] results in decreased expression of ASNSD1 mRNA (PMID 22206623)
- icariin inhibits the reaction [Folic Acid results in decreased expression of ASPG protein] (PMID 38272249)
- [1,2-Dimethylhydrazine co-treated with Folic Acid] results in decreased expression of ASPH mRNA (PMID 22206623)
- [Methionine deficiency co-treated with Choline deficiency co-treated with Folic Acid deficiency] results in decreased methylation of ASPH gene (PMID 20938992)
- Folic Acid inhibits the reaction [1,2-Dimethylhydrazine results in decreased expression of ASPHD2 mRNA] (PMID 22206623)
- [Methionine deficiency co-treated with Choline deficiency co-treated with Folic Acid deficiency] results in increased methylation of ASPSCR1 gene (PMID 20938992)
- [Methionine deficiency co-treated with Choline deficiency co-treated with Folic Acid deficiency] results in increased expression of ASRGL1 mRNA (PMID 20938992)
- [Methionine deficiency co-treated with Choline deficiency co-treated with Folic Acid deficiency] results in decreased expression of ASS1 mRNA (PMID 20938992)
- [1,2-Dimethylhydrazine co-treated with Folic Acid] results in increased expression of ASXL1 mRNA (PMID 22206623)
- [Methionine deficiency co-treated with Choline deficiency co-treated with Folic Acid deficiency] results in decreased methylation of ASXL1 gene (PMID 20938992)
- [1,2-Dimethylhydrazine co-treated with Folic Acid] results in decreased expression of ASXL2 mRNA (PMID 22206623)
- [Methionine deficiency co-treated with Choline deficiency co-treated with Folic Acid deficiency] results in increased methylation of ASXL2 gene (PMID 20938992)
- Folic Acid inhibits the reaction [1,2-Dimethylhydrazine results in increased expression of ATAD3A mRNA] (PMID 22206623)
- [Methionine deficiency co-treated with Choline deficiency co-treated with Folic Acid deficiency] results in increased methylation of ATE1 gene (PMID 20938992)
- [Methionine deficiency co-treated with Choline deficiency co-treated with Folic Acid deficiency] results in decreased methylation of ATF2 gene (PMID 20938992)
- Folic Acid inhibits the reaction [1,2-Dimethylhydrazine results in increased expression of ATF3 mRNA] (PMID 22206623)
- [Methionine deficiency co-treated with Choline deficiency co-treated with Folic Acid deficiency] results in increased expression of ATF3 mRNA (PMID 20938992)
- [1,2-Dimethylhydrazine co-treated with Folic Acid] results in increased expression of ATF5 mRNA (PMID 22206623)
- [Methionine deficiency co-treated with Choline deficiency co-treated with Folic Acid deficiency] results in increased expression of ATF5 mRNA (PMID 20938992)
- [Methionine deficiency co-treated with Choline deficiency co-treated with Folic Acid deficiency] results in decreased methylation of ATF6B gene (PMID 20938992)
- [1,2-Dimethylhydrazine co-treated with Folic Acid] results in increased expression of ATF7 mRNA (PMID 22206623)
- Folic Acid inhibits the reaction [1,2-Dimethylhydrazine results in increased expression of ATF7IP mRNA] (PMID 22206623)
- [Methionine deficiency co-treated with Choline deficiency co-treated with Folic Acid deficiency] results in increased methylation of ATF7IP gene (PMID 20938992)
- [1,2-Dimethylhydrazine co-treated with Folic Acid] results in decreased expression of ATG101 mRNA (PMID 22206623)
- [1,2-Dimethylhydrazine co-treated with Folic Acid] results in decreased expression of ATG12 mRNA (PMID 22206623)
- [1,2-Dimethylhydrazine co-treated with Folic Acid] results in increased expression of ATG14 mRNA (PMID 22206623)
- [1,2-Dimethylhydrazine co-treated with Folic Acid] results in decreased expression of ATG16L1 mRNA (PMID 22206623)
- [1,2-Dimethylhydrazine co-treated with Folic Acid] results in increased expression of ATG3 mRNA (PMID 22206623)
- [Methionine deficiency co-treated with Choline deficiency co-treated with Folic Acid deficiency] results in decreased expression of ATG3 mRNA (PMID 20938992)
- Folic Acid inhibits the reaction [1,2-Dimethylhydrazine results in decreased expression of ATG4D mRNA] (PMID 22206623)
- [1,2-Dimethylhydrazine co-treated with Folic Acid] results in decreased expression of ATG5 mRNA (PMID 22206623)
- [1,2-Dimethylhydrazine co-treated with Folic Acid] results in decreased expression of ATG7 mRNA (PMID 22206623)
- [1,2-Dimethylhydrazine co-treated with Folic Acid] results in decreased expression of ATIC mRNA (PMID 22206623)
- Folic Acid inhibits the reaction [1,2-Dimethylhydrazine results in decreased expression of ATMIN mRNA] (PMID 22206623)
- [1,2-Dimethylhydrazine co-treated with Folic Acid] results in decreased expression of ATN1 mRNA (PMID 22206623)
- [Methionine deficiency co-treated with Choline deficiency co-treated with Folic Acid deficiency] results in increased methylation of ATN1 gene (PMID 20938992)
- [1,2-Dimethylhydrazine co-treated with Folic Acid] results in increased expression of ATOSB mRNA (PMID 22206623)
- [Methionine deficiency co-treated with Choline deficiency co-treated with Folic Acid deficiency] results in increased methylation of ATP10A gene (PMID 20938992)
- [Methionine deficiency co-treated with Choline deficiency co-treated with Folic Acid deficiency] results in increased expression of ATP10D mRNA (PMID 20938992)
- Folic Acid inhibits the reaction [1,2-Dimethylhydrazine results in decreased expression of ATP11A mRNA] (PMID 22206623)
- [Methionine deficiency co-treated with Choline deficiency co-treated with Folic Acid deficiency] results in decreased expression of ATP11B mRNA (PMID 20938992)
- [Methionine deficiency co-treated with Choline deficiency co-treated with Folic Acid deficiency] results in increased methylation of and results in decreased expression of ATP11B (PMID 20938992)
- [Methionine deficiency co-treated with Choline deficiency co-treated with Folic Acid deficiency] results in increased methylation of ATP11B gene (PMID 20938992)
- [1,2-Dimethylhydrazine co-treated with Folic Acid] results in decreased expression of ATP1A1 mRNA (PMID 22206623)
- [Methionine deficiency co-treated with Choline deficiency co-treated with Folic Acid deficiency] results in increased expression of ATP1A2 mRNA (PMID 20938992)
- [Methionine deficiency co-treated with Choline deficiency co-treated with Folic Acid deficiency] results in increased expression of ATP1A3 mRNA (PMID 20938992)
- [Methionine deficiency co-treated with Choline deficiency co-treated with Folic Acid deficiency] results in increased methylation of ATP1A3 gene (PMID 20938992)
- [1,2-Dimethylhydrazine co-treated with Folic Acid] results in decreased expression of ATP1B1 mRNA (PMID 22206623)
- [Methionine deficiency co-treated with Choline deficiency co-treated with Folic Acid deficiency] results in increased methylation of ATP1B1 gene (PMID 20938992)
- Folic Acid inhibits the reaction [1,2-Dimethylhydrazine results in increased expression of ATP1B3 mRNA] (PMID 22206623)
- Folic Acid inhibits the reaction [1,2-Dimethylhydrazine results in increased expression of ATP2A2 mRNA] (PMID 22206623)
- [Methionine deficiency co-treated with Choline deficiency co-treated with Folic Acid deficiency] results in increased methylation of ATP2A2 gene (PMID 20938992)
- [Methionine deficiency co-treated with Choline deficiency co-treated with Folic Acid deficiency] results in increased expression of ATP2B2 mRNA (PMID 20938992)
- [1,2-Dimethylhydrazine co-treated with Folic Acid] results in decreased expression of ATP2C2 mRNA (PMID 22206623)
- [1,2-Dimethylhydrazine co-treated with Folic Acid] results in decreased expression of ATP5F1A mRNA (PMID 22206623)
- [Methionine deficiency co-treated with Choline deficiency co-treated with Folic Acid deficiency] results in decreased methylation of ATP5F1B gene (PMID 20938992)
- [1,2-Dimethylhydrazine co-treated with Folic Acid] results in decreased expression of ATP5F1D mRNA (PMID 22206623)
- [Methionine deficiency co-treated with Choline deficiency co-treated with Folic Acid deficiency] results in increased methylation of ATP5F1D gene (PMID 20938992)
- [1,2-Dimethylhydrazine co-treated with Folic Acid] results in decreased expression of ATP5F1E mRNA (PMID 22206623)
- [1,2-Dimethylhydrazine co-treated with Folic Acid] results in decreased expression of ATP5IF1 mRNA (PMID 22206623)
- [Methionine deficiency co-treated with Choline deficiency co-treated with Folic Acid deficiency] results in increased expression of ATP5IF1 mRNA (PMID 20938992)
- [1,2-Dimethylhydrazine co-treated with Folic Acid] results in decreased expression of ATP5MC3 mRNA (PMID 22206623)
- [1,2-Dimethylhydrazine co-treated with Folic Acid] results in decreased expression of ATP5ME mRNA (PMID 22206623)
- [1,2-Dimethylhydrazine co-treated with Folic Acid] results in decreased expression of ATP5MF mRNA (PMID 22206623)
- [1,2-Dimethylhydrazine co-treated with Folic Acid] results in decreased expression of ATP5MG mRNA (PMID 22206623)
- [1,2-Dimethylhydrazine co-treated with Folic Acid] results in decreased expression of ATP5MJ mRNA (PMID 22206623)
- [1,2-Dimethylhydrazine co-treated with Folic Acid] results in decreased expression of ATP5MK mRNA (PMID 22206623)
- [1,2-Dimethylhydrazine co-treated with Folic Acid] results in decreased expression of ATP5PB mRNA (PMID 22206623)
- [1,2-Dimethylhydrazine co-treated with Folic Acid] results in decreased expression of ATP5PD mRNA (PMID 22206623)
- [1,2-Dimethylhydrazine co-treated with Folic Acid] results in decreased expression of ATP5PF mRNA (PMID 22206623)
- [1,2-Dimethylhydrazine co-treated with Folic Acid] results in decreased expression of ATP5PO mRNA (PMID 22206623)
- Folic Acid inhibits the reaction [1,2-Dimethylhydrazine results in increased expression of ATP6AP1 mRNA] (PMID 22206623)
- [1,2-Dimethylhydrazine co-treated with Folic Acid] results in decreased expression of ATP6AP2 mRNA (PMID 22206623)
- [1,2-Dimethylhydrazine co-treated with Folic Acid] results in increased expression of ATP6V0A1 mRNA (PMID 22206623)
- [Methionine deficiency co-treated with Choline deficiency co-treated with Folic Acid deficiency] results in increased expression of ATP6V0A1 mRNA (PMID 20938992)
- [1,2-Dimethylhydrazine co-treated with Folic Acid] results in decreased expression of ATP6V0B mRNA (PMID 22206623)
- [1,2-Dimethylhydrazine co-treated with Folic Acid] results in decreased expression of ATP6V0C mRNA (PMID 22206623)
- [Methionine deficiency co-treated with Choline deficiency co-treated with Folic Acid deficiency] results in decreased methylation of ATP6V0C gene (PMID 20938992)
- [1,2-Dimethylhydrazine co-treated with Folic Acid] results in decreased expression of ATP6V0D1 mRNA (PMID 22206623)
- [Methionine deficiency co-treated with Choline deficiency co-treated with Folic Acid deficiency] results in increased expression of ATP6V0D2 mRNA (PMID 20938992)
- [1,2-Dimethylhydrazine co-treated with Folic Acid] results in decreased expression of ATP6V0E mRNA (PMID 22206623)
- [Methionine deficiency co-treated with Choline deficiency co-treated with Folic Acid deficiency] results in increased expression of ATP6V0E2 mRNA (PMID 20938992)
- [1,2-Dimethylhydrazine co-treated with Folic Acid] results in increased expression of ATP6V1A mRNA (PMID 22206623)
- Folic Acid inhibits the reaction [1,2-Dimethylhydrazine results in increased expression of ATP6V1C1 mRNA] (PMID 22206623)
- [Methionine deficiency co-treated with Choline deficiency co-treated with Folic Acid deficiency] results in increased methylation of ATP6V1C2 gene (PMID 20938992)
- [1,2-Dimethylhydrazine co-treated with Folic Acid] results in decreased expression of ATP6V1D mRNA (PMID 22206623)
- [1,2-Dimethylhydrazine co-treated with Folic Acid] results in decreased expression of ATP6V1G1 mRNA (PMID 22206623)
- Folic Acid inhibits the reaction [1,2-Dimethylhydrazine results in decreased expression of ATP6V1G2 mRNA] (PMID 22206623)
- [1,2-Dimethylhydrazine co-treated with Folic Acid] results in decreased expression of ATP7A mRNA (PMID 22206623)
- [Methionine deficiency co-treated with Choline deficiency co-treated with Folic Acid deficiency] results in decreased methylation of ATP8B1 gene (PMID 20938992)
- Folic Acid inhibits the reaction [1,2-Dimethylhydrazine results in increased expression of ATP9A mRNA] (PMID 22206623)
- [1,2-Dimethylhydrazine co-treated with Folic Acid] results in decreased expression of ATPAF2 mRNA (PMID 22206623)
- [1,2-Dimethylhydrazine co-treated with Folic Acid] results in decreased expression of ATPSCKMT mRNA (PMID 22206623)
- [Methionine deficiency co-treated with Choline deficiency co-treated with Folic Acid deficiency] results in decreased expression of ATRNL1 mRNA (PMID 20938992)
- [1,2-Dimethylhydrazine co-treated with Folic Acid] results in decreased expression of ATXN1 mRNA (PMID 22206623)
- [1,2-Dimethylhydrazine co-treated with Folic Acid] results in increased expression of ATXN10 mRNA (PMID 22206623)
- [1,2-Dimethylhydrazine co-treated with Folic Acid] results in decreased expression of ATXN1L mRNA (PMID 22206623)
- [1,2-Dimethylhydrazine co-treated with Folic Acid] results in decreased expression of ATXN2L mRNA (PMID 22206623)
- [1,2-Dimethylhydrazine co-treated with Folic Acid] results in decreased expression of ATXN7L2 mRNA (PMID 22206623)
- [Methionine deficiency co-treated with Choline deficiency co-treated with Folic Acid deficiency] results in decreased methylation of ATXN7L2 gene (PMID 20938992)
- [1,2-Dimethylhydrazine co-treated with Folic Acid] results in decreased expression of ATXN7L3B mRNA (PMID 22206623)
- [1,2-Dimethylhydrazine co-treated with Folic Acid] results in decreased expression of AUH mRNA (PMID 22206623)
- Folic Acid inhibits the reaction [1,2-Dimethylhydrazine results in increased expression of AUP1 mRNA] (PMID 22206623)
- [1,2-Dimethylhydrazine co-treated with Folic Acid] results in decreased expression of AURKAIP1 mRNA (PMID 22206623)
- [Methionine deficiency co-treated with Choline deficiency co-treated with Folic Acid deficiency] results in decreased methylation of and results in increased expression of AURKB (PMID 20938992)
- [Methionine deficiency co-treated with Choline deficiency co-treated with Folic Acid deficiency] results in decreased methylation of AURKB gene (PMID 20938992)
- [Methionine deficiency co-treated with Choline deficiency co-treated with Folic Acid deficiency] results in increased expression of AURKB mRNA (PMID 20938992)
- [Methionine deficiency co-treated with Choline deficiency co-treated with Folic Acid deficiency] results in increased expression of AUTS2 mRNA (PMID 20938992)
- Folic Acid inhibits the reaction [1,2-Dimethylhydrazine results in increased expression of AVEN mRNA] (PMID 22206623)
- [1,2-Dimethylhydrazine co-treated with Folic Acid] results in decreased expression of AVPI1 mRNA (PMID 22206623)
- [Methionine deficiency co-treated with Choline deficiency co-treated with Folic Acid deficiency] results in increased expression of AVPI1 mRNA (PMID 20938992)
- [Folic Acid co-treated with Vitamin B 12 co-treated with Betaine co-treated with Choline] results in increased methylation of AXIN1 gene (PMID 16868943)
- [Folic Acid co-treated with sodium arsenite] results in increased methylation of AXIN2 mRNA (PMID 22959928)
- [Methionine deficiency co-treated with Choline deficiency co-treated with Folic Acid deficiency] results in increased methylation of AXIN2 gene (PMID 20938992)
- [1,2-Dimethylhydrazine co-treated with Folic Acid] results in increased expression of AXL mRNA (PMID 22206623)
- [Methionine deficiency co-treated with Choline deficiency co-treated with Folic Acid deficiency] results in decreased expression of AXUD1 mRNA (PMID 20938992)
- [1,2-Dimethylhydrazine co-treated with Folic Acid] results in decreased expression of AZI2 mRNA (PMID 22206623)
- [1,2-Dimethylhydrazine co-treated with Folic Acid] results in decreased expression of AZIN1 mRNA (PMID 22206623)
- [Methionine deficiency co-treated with Choline deficiency co-treated with Folic Acid deficiency] results in decreased methylation of AZIN1 gene (PMID 20938992)
- [Methionine deficiency co-treated with Choline deficiency co-treated with Folic Acid deficiency] results in decreased expression of AZIN2 mRNA (PMID 20938992)
- [1,2-Dimethylhydrazine co-treated with Folic Acid] results in increased expression of B3GALNT1 mRNA (PMID 22206623)
- [Methionine deficiency co-treated with Choline deficiency co-treated with Folic Acid deficiency] results in increased expression of B3GALNT1 mRNA (PMID 20938992)
- [1,2-Dimethylhydrazine co-treated with Folic Acid] results in decreased expression of B3GALNT2 mRNA (PMID 22206623)
- [Methionine deficiency co-treated with Choline deficiency co-treated with Folic Acid deficiency] results in increased expression of B3GALT4 mRNA (PMID 20938992)
- [Methionine deficiency co-treated with Choline deficiency co-treated with Folic Acid deficiency] results in increased expression of B3GALT6 mRNA (PMID 20938992)
- [Methionine deficiency co-treated with Choline deficiency co-treated with Folic Acid deficiency] results in decreased methylation of B3GNT2 gene (PMID 20938992)
- [Methionine deficiency co-treated with Choline deficiency co-treated with Folic Acid deficiency] results in increased expression of B3GNT8 mRNA (PMID 20938992)
- [Methionine deficiency co-treated with Choline deficiency co-treated with Folic Acid deficiency] results in decreased methylation of B4GALNT1 gene (PMID 20938992)
- [1,2-Dimethylhydrazine co-treated with Folic Acid] results in increased expression of B4GALNT2 mRNA (PMID 22206623)
- [Methionine deficiency co-treated with Choline deficiency co-treated with Folic Acid deficiency] results in increased methylation of B4GALNT2 gene (PMID 20938992)
- [Methionine deficiency co-treated with Choline deficiency co-treated with Folic Acid deficiency] results in increased methylation of B4GALNT4 gene (PMID 20938992)
- [1,2-Dimethylhydrazine co-treated with Folic Acid] results in decreased expression of B4GALT1 mRNA (PMID 22206623)
- [Methionine deficiency co-treated with Choline deficiency co-treated with Folic Acid deficiency] results in increased expression of B4GALT2 mRNA (PMID 20938992)
- [1,2-Dimethylhydrazine co-treated with Folic Acid] results in decreased expression of B4GALT4 mRNA (PMID 22206623)
- Folic Acid inhibits the reaction [1,2-Dimethylhydrazine results in increased expression of B4GALT6 mRNA] (PMID 22206623)
- [Methionine deficiency co-treated with Choline deficiency co-treated with Folic Acid deficiency] results in increased expression of B4GALT6 mRNA (PMID 20938992)
- [1,2-Dimethylhydrazine co-treated with Folic Acid] results in decreased expression of B4GAT1 mRNA (PMID 22206623)
- [1,2-Dimethylhydrazine co-treated with Folic Acid] results in decreased expression of B9D1 mRNA (PMID 22206623)
- [Methionine deficiency co-treated with Choline deficiency co-treated with Folic Acid deficiency] results in increased expression of B9D1 mRNA (PMID 20938992)
- [1,2-Dimethylhydrazine co-treated with Folic Acid] results in increased expression of B9D2 mRNA (PMID 22206623)
- [1,2-Dimethylhydrazine co-treated with Folic Acid] results in decreased expression of BABAM2 mRNA (PMID 22206623)
- [1,2-Dimethylhydrazine co-treated with Folic Acid] results in decreased expression of BACE1 mRNA (PMID 22206623)
- [Methionine deficiency co-treated with Choline deficiency co-treated with Folic Acid deficiency] results in increased methylation of BACE1 gene (PMID 20938992)
- [1,2-Dimethylhydrazine co-treated with Folic Acid] results in decreased expression of BACE2 mRNA (PMID 22206623)
- Folic Acid inhibits the reaction [1,2-Dimethylhydrazine results in decreased expression of BACH1 mRNA] (PMID 22206623)
- [Methionine deficiency co-treated with Choline deficiency co-treated with Folic Acid deficiency] results in decreased methylation of BACH2 gene (PMID 20938992)
- [1,2-Dimethylhydrazine co-treated with Folic Acid] results in decreased expression of BAG3 mRNA (PMID 22206623)
- [1,2-Dimethylhydrazine co-treated with Folic Acid] results in decreased expression of BAG5 mRNA (PMID 22206623)
- [Methionine deficiency co-treated with Choline deficiency co-treated with Folic Acid deficiency] results in increased methylation of and results in decreased expression of BAG6 (PMID 20938992)
- [Methionine deficiency co-treated with Choline deficiency co-treated with Folic Acid deficiency] results in increased methylation of BAG6 gene (PMID 20938992)
- [Methionine deficiency co-treated with Choline deficiency co-treated with Folic Acid deficiency] results in decreased expression of BAHCC1 mRNA (PMID 20938992)
- [Methionine deficiency co-treated with Choline deficiency co-treated with Folic Acid deficiency] results in decreased methylation of BAHCC1 gene (PMID 20938992)
- [Methionine deficiency co-treated with Choline deficiency co-treated with Folic Acid deficiency] results in increased methylation of BAHD1 gene (PMID 20938992)
- [Methionine deficiency co-treated with Choline deficiency co-treated with Folic Acid deficiency] results in decreased methylation of and results in increased expression of BAIAP2 (PMID 20938992)
- [Methionine deficiency co-treated with Choline deficiency co-treated with Folic Acid deficiency] results in decreased methylation of BAIAP2 gene (PMID 20938992)
- [Methionine deficiency co-treated with Choline deficiency co-treated with Folic Acid deficiency] results in increased expression of BAIAP2 mRNA (PMID 20938992)
- [1,2-Dimethylhydrazine co-treated with Folic Acid] results in decreased expression of BAIAP2L2 mRNA (PMID 22206623)
- Folic Acid inhibits the reaction [1,2-Dimethylhydrazine results in decreased expression of BAK1 mRNA] (PMID 22206623)
- [Methionine deficiency co-treated with Choline deficiency co-treated with Folic Acid deficiency] results in decreased methylation of and results in increased expression of BAMBI (PMID 20938992)
- [Methionine deficiency co-treated with Choline deficiency co-treated with Folic Acid deficiency] results in decreased methylation of BAMBI gene (PMID 20938992)
- [Methionine deficiency co-treated with Choline deficiency co-treated with Folic Acid deficiency] results in increased expression of BAMBI mRNA (PMID 20938992)
- Folic Acid inhibits the reaction [1,2-Dimethylhydrazine results in increased expression of BANF1 mRNA] (PMID 22206623)
- [1,2-Dimethylhydrazine co-treated with Folic Acid] results in increased expression of BAP1 mRNA (PMID 22206623)
- [Methionine deficiency co-treated with Choline deficiency co-treated with Folic Acid deficiency] results in increased methylation of BAP1 gene (PMID 20938992)
- [Methionine deficiency co-treated with Choline deficiency co-treated with Folic Acid deficiency] results in increased methylation of BARHL2 gene (PMID 20938992)
- [Methionine deficiency co-treated with Choline deficiency co-treated with Folic Acid deficiency] results in increased methylation of BARX1 gene (PMID 20938992)
- [Methionine deficiency co-treated with Choline deficiency co-treated with Folic Acid deficiency] results in decreased methylation of BARX2 gene (PMID 20938992)
- [Methionine deficiency co-treated with Choline deficiency co-treated with Folic Acid deficiency] results in increased expression of BATF mRNA (PMID 20938992)
- [1,2-Dimethylhydrazine co-treated with Folic Acid] results in decreased expression of BATF2 mRNA (PMID 22206623)
- Decitabine inhibits the reaction [Folic Acid results in increased expression of BAX mRNA] (PMID 39617304)
- Folic Acid inhibits the reaction [sodium arsenite results in increased expression of BAX protein] (PMID 39720976)
- Nicorandil inhibits the reaction [Folic Acid results in increased expression of BAX protein] (PMID 33404076)
- nilotinib inhibits the reaction [Folic Acid results in increased expression of BAX protein] (PMID 31593741)
- PTHLH protein inhibits the reaction [Folic Acid results in increased expression of BAX protein] (PMID 16672315)
- trichostatin A inhibits the reaction [Folic Acid results in increased expression of BAX mRNA] (PMID 39617304)
- Trimetazidine inhibits the reaction [Folic Acid results in increased expression of BAX protein] (PMID 35191561)
- [Methionine deficiency co-treated with Choline deficiency co-treated with Folic Acid deficiency] results in decreased methylation of BAZ1B gene (PMID 20938992)
- [Methionine deficiency co-treated with Choline deficiency co-treated with Folic Acid deficiency] results in increased methylation of BAZ2A gene (PMID 20938992)
- Folic Acid inhibits the reaction [1,2-Dimethylhydrazine results in decreased expression of BAZ2B mRNA] (PMID 22206623)
- [Methionine deficiency co-treated with Choline deficiency co-treated with Folic Acid deficiency] results in decreased methylation of BBC3 gene (PMID 20938992)
- Folic Acid inhibits the reaction [1,2-Dimethylhydrazine results in decreased expression of BBS4 mRNA] (PMID 22206623)
- [Methionine deficiency co-treated with Choline deficiency co-treated with Folic Acid deficiency] results in decreased methylation of BBS4 gene (PMID 20938992)
- [Methionine deficiency co-treated with Choline deficiency co-treated with Folic Acid deficiency] results in increased expression of BCAM mRNA (PMID 20938992)
- [Methionine deficiency co-treated with Choline deficiency co-treated with Folic Acid deficiency] results in decreased methylation of BCAN gene (PMID 20938992)
- [1,2-Dimethylhydrazine co-treated with Folic Acid] results in decreased expression of BCAP29 mRNA (PMID 22206623)
- [1,2-Dimethylhydrazine co-treated with Folic Acid] results in decreased expression of BCAP31 mRNA (PMID 22206623)
- [1,2-Dimethylhydrazine co-treated with Folic Acid] results in decreased expression of BCAR1 mRNA (PMID 22206623)
- [Methionine deficiency co-treated with Choline deficiency co-treated with Folic Acid deficiency] results in decreased methylation of BCAR1 gene (PMID 20938992)
- [1,2-Dimethylhydrazine co-treated with Folic Acid] results in decreased expression of BCAR3 mRNA (PMID 22206623)
- [Methionine deficiency co-treated with Choline deficiency co-treated with Folic Acid deficiency] results in decreased methylation of BCAR3 gene (PMID 20938992)
- [1,2-Dimethylhydrazine co-treated with Folic Acid] results in decreased expression of BCCIP mRNA (PMID 22206623)
- [Methionine deficiency co-treated with Choline deficiency co-treated with Folic Acid deficiency] results in increased methylation of BCDIN3D gene (PMID 20938992)
- [1,2-Dimethylhydrazine co-treated with Folic Acid] results in decreased expression of BCKDHB mRNA (PMID 22206623)
- [1,2-Dimethylhydrazine co-treated with Folic Acid] results in decreased expression of BCKDK mRNA (PMID 22206623)
- [1,2-Dimethylhydrazine co-treated with Folic Acid] results in decreased expression of BCL10 mRNA (PMID 22206623)
- [1,2-Dimethylhydrazine co-treated with Folic Acid] results in increased expression of BCL11A mRNA (PMID 22206623)
- [Methionine deficiency co-treated with Choline deficiency co-treated with Folic Acid deficiency] results in decreased methylation of BCL11A gene (PMID 20938992)
- Folic Acid inhibits the reaction [sodium arsenite results in decreased expression of BCL2 protein] (PMID 39720976)
- [Methionine deficiency co-treated with Choline deficiency co-treated with Folic Acid deficiency] results in decreased methylation of and results in increased expression of BCL2 (PMID 20938992)
- [Methionine deficiency co-treated with Choline deficiency co-treated with Folic Acid deficiency] results in decreased methylation of BCL2 gene (PMID 20938992)
- [Methionine deficiency co-treated with Choline deficiency co-treated with Folic Acid deficiency] results in increased expression of BCL2 mRNA (PMID 20938992)
- PTHLH protein inhibits the reaction [Folic Acid results in increased expression of BCL2 protein] (PMID 16672315)
- Trimetazidine inhibits the reaction [Folic Acid results in decreased expression of BCL2 protein] (PMID 35191561)
- [Methionine deficiency co-treated with Choline deficiency co-treated with Folic Acid deficiency] results in increased expression of BCL2A1B mRNA (PMID 20938992)
- [Methionine deficiency co-treated with Choline deficiency co-treated with Folic Acid deficiency] results in increased expression of BCL2A1C mRNA (PMID 20938992)
- TNF protein affects the reaction [Folic Acid results in decreased expression of BCL2L1 protein] (PMID 16595132)
- Folic Acid inhibits the reaction [1,2-Dimethylhydrazine results in decreased expression of BCL2L10 mRNA] (PMID 22206623)
- Folic Acid inhibits the reaction [1,2-Dimethylhydrazine results in increased expression of BCL2L12 mRNA] (PMID 22206623)
- [1,2-Dimethylhydrazine co-treated with Folic Acid] results in decreased expression of BCL2L14 mRNA (PMID 22206623)
